gadd45aa (ZFIN:ZDB-GENE-040426-1501)
Organism: Danio rerio
Type: Gene Ontology causal activity model

Annotated activities:
- gadd45aa acts causally upstream of or within paraxial mesoderm development [genetic interaction: PMID 21784840]